The Hippo signal transduction network and its links to exercise-associated signals and signalling modules
The Hippo signal transduction network for exercise physiologists. Brendan M. Gabriel, et al. J Appl Physiol (1985). 2016 May 15;120(10):1105-1117. PMC4867322, F1

Schematic representation of the Hippo signal transduction network and its links to exercise-associated signals and signalling modules. A: MST1, MST2, LATS1, and LATS2 form the core kinase cassette of the Hippo pathway. SAV1 and MOB1 act as scaffolding proteins. The MAP4K 4, 6, and 7 kinase isoforms can independently regulate LATS1/2 (, , ). Active LATS1 and LATS2 inhibits YAP and TAZ through the phosphorylation of multiple HXRXXS motifs (where “S” within HXRXXS indicates the phosphorylated serine) (). Phosphorylation of YAP on serine127 generates a binding site for 14-3-3 proteins, which sequester YAP and TAZ in the cytoplasm. Phosphorylation of serine381 results in the ubiquitination and degradation of YAP (). Similar regulatory events also affect TAZ. B: the classical model stipulates that active unphosphorylated YAP and TAZ are nuclear and coactivate the TEAD transcription factors, whereas VGLL4 acts as a repressor. YAP/TAZ-TEAD complexes bind the CATTCC/GGAATG (MCAT or GTIIC) motifs found especially in enhancers that loop to the promoters of genes even though they are located several base pairs away from the promoter itself [see () and the text for more information]. C: resistance (strength) exercise and muscle growth-associated signals that are linked to YAP/TAZ (see text for more information). D: endurance exercise-associated signals that are linked to YAP/TAZ (see text for more information).

Possible Homo sapiens genes, matched automatically to the figure's text: PTEN, AKT1, TSC1, BAG3, MST1, MAP2, SAV1, STK3, LATS1, VGLL4, TEAD1, TEAD2, TEAD4, TEAD3, MCAT
